Formation of the anterior neural plate

Organism: Homo sapiens
Source: Reactome R-HSA-9823739; GO: anterior neural plate formation (GO:0090017)

The neural plate is a thickened layer of cells on the dorsal surface of the gastrula rostral to the node and primitive streak. As development proceeds, the neural plate folds to form a tube that will generate the brain and spinal cord (reviewed in Massarwa et al. 2013). Failure to completely form a neural tube causes neural tube defects, such as spina bifida, which are the most common birth anomaly of the central nervous system (reviewed in Lee and Gleeson 2020). Though a single structure, the neural plate actually contains two regions formed from different progenitors and regulated by distinct gene expression programs: the anterior neural plate (ANP) gives rise to the forebrain and midbrain (reviewed in Wilson and Houart 2004, Kondoh et al. 2016) and the posterior neural plate (PNP) gives rise to the hindbrain and anterior part of the spinal cord (reviewed in Kondoh et al. 2016).
The ANP arises directly from the epiblast, requires inhibition of BMP signaling by secreted inhibitors from the anterior visceral endoderm (reviwed in Andoniadou and Martinez-Barbera 2013), and expresses SOX2 driven by OTX2, ZIC2, and POU5F1/POU3F1 bound to the N2 enhancer upstream of the SOX2 gene (inferred from mouse homologs in Iwafuchi-Doi et al. 2012). The posterior part of the PNP arises from neuromesodermal cells that express SOX2 driven by WNT and FGF acting through the N1 enhancer downstream of the SOX2 gene (inferred from mouse homologs in Takemoto et al. 2006).
Both the ANP and PNP express ZEB2 and SOX1, however the ANP is characterized by high OTX2 expression (Simeone et al. 1992), while the anterior PNP expresses higher levels of GBX2 (inferred from mouse homologs in Simeone et al. 1992). The boundary between the ANP and the PNP is partly determined by a mutual antagonism between OTX2 and GBX2. OTX2 from the ANP represses expression of GBX2 and GBX2 from the PNP represses expression of OTX2 (inferred from mouse homologs in Wassarman et al. 1997, Martinez‑Barbera et al. 2001, Li et al. 2001).
PMID: 16354715, 27279156, 14960272, 1353865, 9247335, 21185279, 22992956, 11748135, 23397132, 32423763, 11731459, 24902834

Part of: Gastrulation

Steps, following the curated links (steps without a link are placed after those that make their inputs):

1. Expression of POU3F1 in anterior neural plate
Equation: POU3F1 gene => POU3F1
Takes place in: nucleoplasm
Inhibited by: NANOG:POU3F1 gene (active unit: NANOG)
POU3F1 (OCT6) is expressed in the anterior ectoderm of the gastrulating embryo and continues expression in the anterior neural plate and neural groove (inferred from mouse embryos in Zwart et al. 1996, Iwafuchi-Doi et al. 2012, Kondoh et al. 2016). POU3F1 is expressed at a significantly higher level in the anterior neural plate than in the posterior neural plate (inferred from mouse embryos Iwafuchi-Doi et al. 2012, Kondoh et al. 2016, reviewed in Tang et al. 2015). POU3F1 directly regulates a large number of neural markers including SOX2, ZNF521 (ZFP521), PAX6, ZEB2 (SIP1), ZIC2, and OTX2 (inferred from mouse embryos in Zhu et al. 2014). NANOG directly represses POU3F1 thereby limiting the timing and extent of neural differentiation (inferred from mouse embryos in Barral et al. 2019).
Where:
  NANOG:POU3F1 gene = complex of NANOG, POU3F1 gene
PMID: 8652411, 27279156, 24929964, 22992956, 31791948, 25708399
Leads to: step 14, step 6, step 12, step 10, step 2

2. POU3F1 binds the ZNF521 gene
Equation: POU3F1 + ZNF521 gene => POU3F1:ZNF521 gene
Takes place in: nucleoplasm
POU3F1 binds within the transcribed region of the ZNF521 gene (ZFP521 gene) and activates transcription (inferred from mouse homologs).
Where:
  POU3F1:ZNF521 gene = complex of POU3F1, ZNF521 gene
Leads to: step 3

3. Expression of ZNF521 in anterior neural plate
Equation: ZNF521 gene => ZNF521
Takes place in: nucleoplasm
Positive regulators: POU3F1:ZNF521 gene (active unit: POU3F1)
ZNF521 (ZFP521) is weakly expressed before gastrulation and then becomes strongly expressed in the epiblast, especially the prospective neuroectoderm (inferred from mouse embryos). After gastrulation, ZNF521 is expressed strongly in the anterior neural plate and anterior neural tube and more weakly in the posterior neural plate (inferred from mouse embryos). Deletion of Znf521 in mice causes behavioral abnormalities and reduced numbers of granular neurons and neural progenitors in the dentate gyrus and cerebellum (Ohkubo et al. 2014).
PMID: 24676388
Leads to: step 4

4. ZNF521 binds the SOX1 gene
Equation: ZNF521 + SOX1 gene => ZNF521:SOX1 gene
Takes place in: nucleoplasm
ZNF521 (ZFP521) binds the SOX1 gene and activates expression of SOX1 (inferred from mouse embryonic stem cells in Kamiya et al. 2011).
Where:
  ZNF521:SOX1 gene = complex of ZNF521, SOX1 gene
Leads to: step 5

5. Expression of SOX1 in neural plate
Equation: SOX1 gene => SOX1
Takes place in: nucleoplasm
Positive regulators: ZEB2 | ZNF521:SOX1 gene (active unit: ZNF521) | POU3F1
SOX1 is expressed at a low level in anterior and posterior neural plate, with expression in posterior neural plate slightly higher (inferred from mouse embryos). Expression then greatly increases in the posterior neural tube and anterior neural plate (inferred from mouse embryos). In embryonic stem cells, ZNF521 binds the SOX1 gene (inferred from mouse homologs) and enhances its expression (Shahbazi et al. 2016, and inferred from mouse homologs). In human embryonic stem cells, ZEB2 (SIP1) enhances expression of SOX1 and neural differentiation (Chng et al. 2010). POU3F1 also enhances expression of SOX1, though binding of POU3F1 to the SOX1 gene has not been demonstrated (inferred from mouse embryonic stem cells in Zhu et al. 2014).
PMID: 24929964, 27052315, 20074535

6. POU3F1 binds the SOX2 gene
Equation: SOX2 gene + POU3F1 => POU3F1:SOX2 gene
Takes place in: nucleoplasm
POU3F1 (OCT6) binds the N2 enhancer located upstream of the SOX2 coding region (inferred from mouse homologs). Before gastrulation, POU5F1 (OCT4) binds the N2 enhancer and SOX2 is expressed throughout the epiblast. POU3F1 replaces POU5F1 at the N2 enhancer in anterior ectoderm and maintains expression in anterior neural plate (inferred from mouse homologs).
Where:
  POU3F1:SOX2 gene = complex of SOX2 gene, POU3F1

7. Expression of SOX2 in anterior neural plate
Equation: SOX2 gene => SOX2
Takes place in: nucleoplasm
Positive regulators: POU3F1:SOX2 gene (active unit: POU3F1) | POU5F1:SOX2 gene (active unit: POU5F1)
Prior to gastrulation, SOX2 is expressed throughout the epiblast (inferred from mouse embryos). During gastrulation, SOX2 becomes restricted to the anterior epiblast that develops into the anterior neural plate and the anterior part of posterior neural plate and persists in the neural tube (inferred from mouse embryos). SOX2 is considered to be the earliest marker of developing neuroectoderm (inferred from mice in Tang et al. 2015). In the anterior neural plate, first POU5F1, then POU3F1 bind the N2 enhancer with OTX2 and ZIC2 upstream of the SOX2 coding region and activate transcription of SOX2 (inferred from mouse homologs). In posterior neural plate, WNT signaling and FGF signaling act on the N1 enhancer downstream of the SOX2 coding region (inferred from mouse embryos). Forced expression of Sox2 is able to direct mouse embryonic stem cells to differentiate into neuroectoderm (Zhao et al. 2004).
Where:
  POU5F1:SOX2 gene = complex of SOX2 gene, POU5F1
PMID: 15519247, 25708399

8. SOX2 binds the ZEB2 gene
Equation: SOX2 + ZEB2 gene => SOX2:ZEB2 gene
Takes place in: nucleoplasm
SOX2, POU5F1, NANOG, and SMAD2,3 bind the promoter of the ZEB2 (SIP1) gene about 6 kb upstream of the initiation codon of the ZEB2 coding region (Chng et al. 2010). Whereas POU5F1 and NANOG repress expression of ZEB2, SOX2 enhances expression (Chng et al. 2010). SMAD2,3 are activated by NODAL and repress expression of ZEB2 (Chng et al. 2010). ZEB2 directly activates several genes expressed in neuroectoderm (Chng et al. 2010).
Where:
  SOX2:ZEB2 gene = complex of SOX2, ZEB2 gene
PMID: 20074535
Leads to: step 9

9. Expression of ZEB2 in neural plate
Equation: ZEB2 gene => ZEB2
Takes place in: nucleoplasm
Positive regulators: SOX2:ZEB2 gene (active unit: SOX2) | POU3F1
During gastrulation, ZEB2 (SIP1) is broadly expressed in the three germ layers, with the highest expression in the anterior neural fold, neural plate, then neural tube (inferred from mouse embryos). In human embryonic stem cells differentiated to neural cells, SOX2 binds about 6 kb upstream of the initiation codon of the ZEB2 gene (also called the SIP1 gene) and activates expression of ZEB2 (Chng et al. 2010). OCT4, NANOG, and SMAD2 also bind this region in ESCs and repress expression. However, OCT4, NANOG, and SMAD2 do not bind the ZEB2 gene during differentiation to neural tissue (Chng et al. 2010).
PMID: 20074535
Leads on, in another pathway, to: Expression of GBX2 in posterior neural plate (in Formation of the posterior neural plate)

10. POU3F1 binds the OTX2 gene
Equation: OTX2 gene + POU3F1 => POU3F1:OTX2 gene
Takes place in: nucleoplasm
POU3F1 (OCT6) binds the OTX2 gene and activates expression (inferred from mouse embryonic stem cells in Zhu et al. 2014 and anterior neural progenitors differentiated from mouse embryonal carcinoma cells in Inoue et al. 2012).
Where:
  POU3F1:OTX2 gene = complex of OTX2 gene, POU3F1
PMID: 24929964, 22566684
Leads to: step 11

11. Expression of OTX2 in anterior neural plate
Equation: OTX2 gene => OTX2
Takes place in: nucleoplasm
Positive regulators: POU3F1:OTX2 gene (active unit: POU3F1)
Inhibited by: GBX2:OTX2 gene (active unit: GBX2)
OTX2 is expressed specifically in the anterior neural plate but not in the posterior neural plate (inferred from mouse embryos). POU3F1 binds the OTX2 gene and activates expression (inferred from mouse embryonic stem cells). GBX2 from the posterior neural plate represses expression by directly binding the OTX2 gene (inferred from mouse homologs).
Where:
  GBX2:OTX2 gene = complex of OTX2 gene, GBX2

12. POU3F1 and ZNF521 bind the PAX6 gene
Equation: POU3F1 + ZNF521 + PAX6 gene => POU3F1:ZNF521:PAX6 gene
Takes place in: nucleoplasm
POU3F1 binds within the 3' transcribed region and downstream of the transcribed region of the PAX6 gene (inferred from mouse embryonic stem cells). ZNF521 (ZFP521) also binds the PAX6 gene (inferred from mouse embryonic stem cells).
Where:
  POU3F1:ZNF521:PAX6 gene = complex of POU3F1, ZNF521, PAX6 gene
Leads to: step 13

13. Expression of PAX6 in anterior neural plate
Equation: PAX6 gene => PAX6
Takes place in: nucleoplasm
Positive regulators: POU3F1:ZNF521:PAX6 gene (active unit: POU3F1, ZNF521)
During gastrulation, PAX6 is strongly expressed in the anterior neural plate and more weakly expressed in the posterior neural plate (inferred from mouse embryos). During differentiation of mouse embryonic stem cells to neural tissue, Pax6 is directly activated by Pou3f1 (Zhu et al. 2014) and Znf521 (Zfp521) (Kamiya et al. 2011). Similar regulation is believed to occur in vivo.
PMID: 24929964, 21326203

14. POU3F1 binds the ZIC2 gene
Equation: ZIC2 gene + POU3F1 => POU3F1:ZIC2 gene
Takes place in: nucleoplasm
POU3F1 binds several sites in the upstream, coding, and downstream regions of the ZIC2 gene and increases expression of ZIC2 (inferred from mouse embryonic stem cells in Zhu et al. 2014)
Where:
  POU3F1:ZIC2 gene = complex of ZIC2 gene, POU3F1
PMID: 24929964
Leads to: step 15

15. Expression of ZIC2 in anterior neural plate
Equation: ZIC2 gene => ZIC2
Takes place in: nucleoplasm
Positive regulators: POU3F1:ZIC2 gene (active unit: POU3F1)
ZIC2 is expressed in early gastrulation in mesoderm, ectodermal cells facing the amniotic cavity, and in the presumptive headfold region (inferred from mouse embryos). ZIC2 is then expressed in neuroectoderm and becomes restricted to dorsal axial structures (inferred from mouse embryos). Within the neural plate, ZIC2 is expressed more highly in the anterior region than in the posterior region (inferred from mouse embryos). POU3F1 (OCT6) binds the ZIC2 gene and activates expression (inferred from mouse embryonic stem cells in Zhu et al. 2014). In mouse embryos, Zic2 regulates a number of genes during neurulation including Sox2, Otx2, Zeb2, and Pou3f1 (Iwafuchi-Doi et al. 2012).
PMID: 24929964, 22992956

Participating genes (11): GBX2, NANOG, OTX2, PAX6, POU3F1, POU5F1, SOX1, SOX2, ZEB2, ZIC2, ZNF521